Organism: Arabidopsis thaliana
Source: PlantGSEA

Genes (19):
- SOT18 (desulfo-glucosinolate sulfotransferase 18)
- BCAT4 (branched-chain aminotransferase4)
- CYP79A2 (phenylalanine N-monooxygenase-like protein)
- CYP79B2 (cytochrome P450, family 79, subfamily B, polypeptide 2)
- CYP79B3 (cytochrome P450, family 79, subfamily B, polypeptide 3)
- CYP79F2 (cytochrome P450, family 79, subfamily F, polypeptide 2)
- CYP83A1 (cytochrome P450, family 83, subfamily A, polypeptide 1)
- SOT16 (sulfotransferase 16)
- SUR1 (Tyrosine transaminase family protein)
- BCAT-1 (branched-chain amino acid transaminase 1)
- BCAT-2 (branched-chain amino acid transaminase 2)
- IMS2 (2-isopropylmalate synthase 2)
- ATBCAT-5 (branched-chain amino acid aminotransferase 5 / branched-chain amino acid transaminase 5 (BCAT5))
- MAM1 (methylthioalkylmalate synthase 1)
- SOT17 (sulfotransferase 17)
- CYP79F1 (cytochrome p450 79f1)
- BCAT3 (branched-chain aminotransferase 3)
- CYP83B1 (cytochrome P450, family 83, subfamily B, polypeptide 1)
- UGT74B1 (UDP-glucosyl transferase 74B1)

Set: KEGG_GLUCOSINOLATE_BIOSYNTHESIS
Glucosinolate biosynthesis
Collection: other
